tyrosine ammonia-lyase
Rhea reaction RHEA:24906

Enzyme classification: EC 4.3.1.23, tyrosine ammonia-lyase; EC 4.3.1.25, phenylalanine/tyrosine ammonia-lyase
Equation: L-tyrosine = (E)-4-coumarate + NH4(+)
Left side:
- L-tyrosine [L-tyrosine zwitterion]: CHEBI:58315; formula C9H11NO3, charge 0; SMILES [NH3+][C@@H](Cc1ccc(O)cc1)C(=O)[O-]
Right side:
- (E)-4-coumarate [trans-4-coumarate]: CHEBI:12876; formula C9H7O3, charge -1; SMILES O=C([O-])/C=C/c1ccc(O)cc1
- NH4(+) [ammonium]: CHEBI:28938; formula H4N, charge 1; SMILES [NH4+]
Reaction SMILES (left to right): [NH3+][C@@H](CC1=CC=C(O)C=C1)C(=O)[O-]>>O=C([O-])/C=C/C1=CC=C(O)C=C1.[H][N+]([H])([H])[H]
Status: approved, chemically balanced.
Gene Ontology function: GO:0052883 tyrosine ammonia-lyase activity
Cross-references: MetaCyc RXN-9697; KEGG R00737

Enzymes curated in Swiss-Prot (10 proteins, 10 organisms):
- Cereibacter sphaeroides (strain ATCC 17023 / DSM 158 / JCM 6121 / CCUG 31486 / LMG 2827 / NBRC 12203 / NCIMB 8253 / ATH 2.4.1.) (Rhodobacter sphaeroides): hutH, Tyrosine ammonia-lyase (Q3IWB0; experimental; PMID:17185228)
- Chondromyces crocatus: cmdF, Tyrosine 2,3-aminomutase (Q0VZ68; experimental; PMID:19222035)
- Cupriavidus metallidurans (strain ATCC 43123 / DSM 2839 / NBRC 102507 / CH34) (Ralstonia metallidurans): Rmet_0231, Tyrosine ammonia-lyase (Q1LRV9; experimental; PMID:19222035)
- Fritillaria unibracteata (Sichuan fritillary): PAL1, Phenylalanine/tyrosine ammonia-lyase 1 (P0DO55; experimental; PMID:35643154)
- Loktanella atrilutea: pal, Aromatic ammonia-lyase (A0A1M4XLJ3; experimental; PMID:38415939)
- Myxococcus fulvus: tam, Tyrosine 2,3-aminomutase (B8ZV93; experimental; PMID:19222035)
- Myxococcus sp. (strain Mx-B0): tam, Tyrosine 2,3-aminomutase (B8ZV94; experimental; PMID:19222035)
- Rhodotorula toruloides (Yeast) (Rhodosporidium toruloides): PAL, Phenylalanine/tyrosine ammonia-lyase (P11544; experimental; PMID:5102931)
- Streptomyces globisporus: MIO-dependent tyrosine 2,3-aminomutase (Q8GMG0; experimental; PMID:20577998)
- Zea mays (Maize): PAL1, Phenylalanine/tyrosine ammonia-lyase (Q8VXG7; experimental; PMID:9008393)

Literature: PMID:38474023, PMID:7185228, PMID:17185227, PMID:9008393, PMID:20577998, PMID:35165440, PMID:5102931, PMID:17185228, PMID:19222035
